A human signalling or metabolic network element (an asterisk marks a variant)

Definition
FLT3* -> GRB2 -> SOS -> RAS -> PI3K -> PIP3 -> AKT -| BAD

Steps
1) FLT3* activates GRB2.
2) GRB2 activates SOS (SOS1, SOS2).
3) SOS activates RAS (HRAS, KRAS, NRAS).
4) RAS activates PI3K (PIK3CA, PIK3CB, PIK3CD).
5) PI3K leads to PIP3 (Phosphatidylinositol-3, 4, 5-trisphosphate).
6) PIP3 activates AKT (AKT1, AKT2, AKT3).
7) AKT inhibits BAD.

Variants
  2322v2 (FLT3*)  FLT3 internal tandem duplication (ITD)
  2322v1 (FLT3*)  FLT3 kinase domain mutation

Metabolites
  Phosphatidylinositol-3,4,5-trisphosphate (C05981)

Genes
  FLT3; fms related tyrosine kinase 3 (GeneID 2322)
  GRB2; growth factor receptor bound protein 2 (GeneID 2885)
  SOS1; SOS Ras/Rac guanine nucleotide exchange factor 1 (GeneID 6654)
  SOS2; SOS Ras/Rho guanine nucleotide exchange factor 2 (GeneID 6655)
  HRAS; HRas proto-oncogene, GTPase (GeneID 3265)
  KRAS; KRAS proto-oncogene, GTPase (GeneID 3845)
  NRAS; NRAS proto-oncogene, GTPase (GeneID 4893)
  PIK3CA; phosphatidylinositol-4,5-bisphosphate 3-kinase catalytic subunit alpha (GeneID 5290)
  PIK3CB; phosphatidylinositol-4,5-bisphosphate 3-kinase catalytic subunit beta (GeneID 5291)
  PIK3CD; phosphatidylinositol-4,5-bisphosphate 3-kinase catalytic subunit delta (GeneID 5293)
  AKT1; AKT serine/threonine kinase 1 (GeneID 207)
  AKT2; AKT serine/threonine kinase 2 (GeneID 208)
  AKT3; AKT serine/threonine kinase 3 (GeneID 10000)
  BAD; BCL2 associated agonist of cell death (GeneID 572)

The network described above: Duplication or mutation-activated FLT3 to RAS-PI3K signaling pathway
KEGG network element N00031, Homo sapiens
Type: Variant

Network maps
  PI3K signaling (nt06214)
  Acute myeloid leukemia (nt06275)

Pathways
  Acute myeloid leukemia (hsa05221)

Diseases
  Acute myeloid leukemia (H00003)

References
  Stirewalt DL and Radich JP. The role of FLT3 in haematopoietic malignancies. Nat Rev Cancer 3:650-65 (2003) doi:10.1038/nrc1169
  Martelli AM et al. Phosphoinositide 3-kinase/Akt signaling pathway and its therapeutical implications for human acute myeloid leukemia. Leukemia 20:911-28 (2006) doi:10.1038/sj.leu.2404245
